MNXR144673: Inositol phosphorylceramide synthase (ceramide-1, 24C), yeast-specific

Reaction: 100 N-tetracosanoylsphinganine + 1-Phosphatidyl-myo-inositol = Inositol phosphorylceramide, ceramide-1 (24C), yeast-specific + 1,2-Diacylglycerol, yeast-specific
Not balanced or not checked.
Compounds:
- N-tetracosanoylsphinganine (MNXM64020; chebi:52961), C42H85NO3, charge 0, SMILES CCCCCCCCCCCCCCCCCCCCCCCC(=O)N[C@@H](CO)[C@H](O)CCCCCCCCCCCCCCC
- 1-Phosphatidyl-myo-inositol (MNXM730340; seedM:cpd11822)
- Inositol phosphorylceramide, ceramide-1 (24C), yeast-specific (MNXM8736; seedM:cpd15243)
- 1,2-Diacylglycerol, yeast-specific (MNXM90149; seedM:cpd15192)

The same reaction in each source database:
- ModelSEED rxn09599 (Inositol phosphorylceramide synthase (ceramide-1, 24C), yeast-specific; IPCS124_SC): 0.01 1-Phosphatidyl-myo-inositol + Ceramide-1 Sphinganine:n-C24:0) = 0.01 1,2-Diacylglycerol, yeast-specific + 0.01 Inositol phosphorylceramide, ceramide-1 (24C), yeast-specific
